MNXR189779: aminocarboxymuconate-semialdehyde decarboxylase

Reaction: 2-amino-3-carboxymuconate 6-semialdehyde + H(+) = 2-aminomuconate 6-semialdehyde + CO2
Mass and charge balanced.
Compounds:
- 2-amino-3-carboxymuconate 6-semialdehyde (MNXM1105948; chebi:77803), C7H6NO5, charge -1, SMILES [NH3+]C(C(=O)[O-])=C(C=CC=O)C(=O)[O-]
- H(+) (MNXM1; mnx:PROTON), H, charge 1, SMILES [H+]
- 2-aminomuconate 6-semialdehyde (MNXM1371250; chebi:77634), C6H7NO3, charge 0, SMILES [NH3+]/C(=C/C=C\C=O)C(=O)[O-]
- CO2 (MNXM13; chebi:16526), CO2, charge 0, SMILES O=C=O
EC numbers: 4.1.1.45 (aminocarboxymuconate-semialdehyde decarboxylase)

The same reaction in each source database:
- Rhea 16557: (2Z,4Z)-2-amino-3-carboxymuconate 6-semialdehyde + H(+) = 2-aminomuconate 6-semialdehyde + CO2
